Data on one enzyme class from the literature (BRENDA)
Reaction: D-4-hydroxyphenylglycine + 2-oxoglutarate = 4-hydroxyphenylglyoxylate + L-glutamate
Natural substrates and products in Pseudomonas putida: D-4-hydroxyphenylglycine + 2-oxoglutarate -> 4-hydroxyphenylglyoxylate + L-glutamate [Van den Tweel 1988a, Van den Tweel 1988b, Rojanarata 2018]; 4-hydroxyphenylglyoxylate + L-glutamate -> D-4-hydroxyphenylglycine + 2-oxoglutarate (enzyme is involved in biosynthesis of D-4-hydroxyphenylglycine) [Müller 2006]; D-phenylglycine + 2-oxoglutarate -> phenylglyoxylate + L-glutamate [Rojanarata 2018]
Substrates and products in Pseudomonas putida: D-4-hydroxyphenylglycine + 2-oxoglutarate -> 4-hydroxyphenylglyoxylate + L-glutamate (enantioselective reaction) [Van den Tweel 1988a]; no substrate: pyruvate, phenylpyruvate, oxalacetate, 2-oxobutanoate [Van den Tweel 1988a]; D-3-hydroxyphenylglycine + 2-oxoglutarate <=> 3-hydroxyphenylglyoxylate + L-glutamate (enantioselective reaction) [Van den Tweel 1988b]; D-4-hydroxyphenylglycine + 2-oxoglutarate <=> 4-hydroxyphenylglyoxylate + L-glutamate (enantioselective reaction) [Van den Tweel 1988b]
Cofactors in Pseudomonas putida: pyridoxal 5'-phosphate (a pyridoxal phosphate protein) [Van den Tweel 1988a]; pyridoxal 5'-phosphate (absolute requirement) [Van den Tweel 1988b]; pyridoxal 5'-phosphate [Rojanarata 2018]
Inhibitors (-) in Pseudomonas putida: Aminooxyacetate [Van den Tweel 1988b]
Specific activity in Pseudomonas putida: 0.25 µmol/min/mg (pH 7.0, 30°C) [Van den Tweel 1988a]
pH optimum in Pseudomonas putida: 8 [Van den Tweel 1988b]; 9.5 (assay at) [Rojanarata 2018]
Temperature optimum in Pseudomonas putida: 30 °C (assay at) [Van den Tweel 1988a, Van den Tweel 1988b]; 25 °C (assay at) [Rojanarata 2018]
Cloning in Pseudomonas putida: expression in Escherichia coli [Müller 2006]; recombinant expression of His-tagged enzyme in Escherichia coli [Rojanarata 2018]
Purification in Pseudomonas putida: partial [Van den Tweel 1988a, Van den Tweel 1988b]; recombinant His-tagged enzyme from Escherichia coli by nickel affinity chromatography [Rojanarata 2018]
Application in Pseudomonas putida: synthesis (metabolic engineering of the Escherichia coli L-phenylalanine pathway for the production of D-phenylglycine. Expression of hydroxymandelate synthase from Amycolatopsis orientalis, hydroxymandelate oxidase from Streptomyces coelicolor and hydroxyphenylglycine aminotransferase from Pseudomonas putida in Escherichia coli) [Müller 2006]; analysis (development of a simple, inexpensive, accurate and precise kinetic method for the quantitation of 2-oxoglutarate (AKG) in cardioplegic solution and athletic supplements. The assay relies on an enzymatic transamination of AKG and D-4-hydroxyphenylglycine to form 4-hydroxybenzoylformate and L-glutamate using D-phenylglycine aminotransferase. The method shows good linearity (r2 = 0.9994) over an AKG concentration range of 0.020-0.160 mM. The limits of detection and quantitation are 0.00409 and 0.01362 mM, respectively. The detection is not interfered with by excipients in the samples) [Rojanarata 2018]
Natural substrates and products in Pseudomonas putida LW-4: D-4-hydroxyphenylglycine + 2-oxoglutarate -> 4-hydroxyphenylglyoxylate + L-glutamate [Van den Tweel 1988a, Van den Tweel 1988b]
Substrates and products in Pseudomonas putida LW-4: D-4-hydroxyphenylglycine + 2-oxoglutarate -> 4-hydroxyphenylglyoxylate + L-glutamate (enantioselective reaction) [Van den Tweel 1988a]; no substrate: pyruvate, phenylpyruvate, oxalacetate, 2-oxobutanoate [Van den Tweel 1988a]; D-3-hydroxyphenylglycine + 2-oxoglutarate <=> 3-hydroxyphenylglyoxylate + L-glutamate (enantioselective reaction) [Van den Tweel 1988b]; D-4-hydroxyphenylglycine + 2-oxoglutarate <=> 4-hydroxyphenylglyoxylate + L-glutamate (enantioselective reaction) [Van den Tweel 1988b]
Application in Pseudomonas stutzeri: synthesis (functional expression in Pichia pastoris. Co-expression of Escherichia coli chaperonins GroEL-GroES with the enzyme gene dramatically improves the soluble active enzyme production. Increasing gene dosage of both the enzyme and those of the chaperones further increases functional protein yield up to 14400fold higher than when the enzyme is expressed alone. Optimization of cultivation condition further increases activity yield from the best co-expressing strain by 1.2fold) [Jariyachawalid 2012]; synthesis (N-terminus of PhgAT is genetically fused with short peptides from a ferredoxin enzyme of halophilic archaeon, Halobacterium salinarum. The fused enzymes display a reduced pI and increase in solubility in TEMP (pH 7.6) storage, and in CAPSO (pH 9.5) reaction buffers, respectively. All the fused PhgAT display higher enzymatic reaction rates than the wild-type at all concentrations of L-glutamate used. the halophilic fusion significantly increases the tolerance of PhgAT in the presence of NaCl and KCl) [Javid 2014]
Natural substrates and products in Pseudomonas putida MW 27: D-4-hydroxyphenylglycine + 2-oxoglutarate -> 4-hydroxyphenylglyoxylate + L-glutamate [Van den Tweel 1988a]
Substrates and products in Pseudomonas putida MW 27: D-4-hydroxyphenylglycine + 2-oxoglutarate -> 4-hydroxyphenylglyoxylate + L-glutamate (enantioselective reaction) [Van den Tweel 1988a]; no substrate: pyruvate, phenylpyruvate, oxalacetate, 2-oxobutanoate [Van den Tweel 1988a]

Enzyme: EC 2.6.1.72: D-4-hydroxyphenylglycine transaminase.
Class: Transferases > Transferring nitrogenous groups > Transaminases
Synonyms: aminotransferase, D-hydroxyphenylglycine, D-PhgAT, dpgA, HpgAT, hydroxyphenylglycine aminotransferase
MetaCyc pathways: D-phenylglycine degradation
Protein in Pseudomonas putida: studied in [Van den Tweel 1988a, Van den Tweel 1988b, Müller 2006, Rojanarata 2018]
Names used in Pseudomonas putida: HpgAT [Müller 2006]; hydroxyphenylglycine aminotransferase [Müller 2006]; D-phenylglycine aminotransferase [Rojanarata 2018]; D-PhgAT [Rojanarata 2018]
Protein in Pseudomonas putida LW-4: studied in [Van den Tweel 1988a, Van den Tweel 1988b]
Protein in Pseudomonas stutzeri: dpgA (Q6VY99) [Jariyachawalid 2012, Javid 2014]
Names used in Pseudomonas stutzeri: D-PhgAT [Jariyachawalid 2012]; dpgA [Jariyachawalid 2012, Javid 2014]; PhgAT [Javid 2014]
Protein in Pseudomonas putida MW 27: studied in [Van den Tweel 1988a]
Protein in Pseudomonas stutzeri ST201: dpgA (Q6VY99) [Jariyachawalid 2012]
Protein in Pseudomonas stutzeri ST-201: dpgA (Q6VY99) [Javid 2014]

References:
[Van den Tweel 1988a] Van den Tweel, W.J.J.; Widjojoatmodjo, M.N.; de Bont, J.A.M. DL-4-Hydroxyphenylglycine catabolism in Pseudomonas putida MW27 (1988), Arch. Microbiol., 150, 471-476.
[Van den Tweel 1988b] Van den Tweel, W.J.J.; Smits, J.P.; Ogg, R.L.H.P.; de Bont, J.A.M. The involvement of an enantioselctive transaminase in the metabolism of D-3- and D-4-hydroxyphenylglycine in Pseudomonas putida LW-4 (1988), Appl. Microbiol. Biotechnol., 29, 224-230.
[Müller 2006] Müller, U.; van Assema, F.; Gunsior, M.; Orf, S.; Kremer, S.; Schipper, D.; Wagemans, A.; Townsend, C.A.; Sonke, T.; Bovenberg, R.; Wubbolts, M. Metabolic engineering of the E. coli L-phenylalanine pathway for the production of D-phenylglycine (D-Phg) (2006), Metab. Eng., 8, 196-208.
[Jariyachawalid 2012] Jariyachawalid, K.; Laowanapiban, P.; Meevootisom, V.; Wiyakrutta, S. Effective enhancement of Pseudomonas stutzeri D-phenylglycine aminotransferase functional expression in Pichia pastoris by co-expressing Escherichia coli GroEL-GroES (2012), Microb. Cell Fact., 11, 47.
[Javid 2014] Javid, H.; Jomrit, J.; Chantarasiri, A.; Isarangkul, D.; Meevootisom, V.; Wiyakrutta, S. Effects of halophilic peptide fusion on solubility, stability, and catalytic performance of D-phenylglycine aminotransferase (2014), J. Microbiol. Biotechnol., 24, 597-604.
[Rojanarata 2018] Rojanarata, T.; Laiwattanapaisal, W.; Ngawhirunpat, T.; Opanasopit, P.; Worrawethanakul, K.; Chantadee, T.; Fuangwattana, T. Fast, affordable and eco-friendly enzyme kinetic method for the assay of alpha-ketoglutaric acid in medical product and sports supplements (2018), Enzyme Microb. Technol., 116, 72-76 .